L-cysteine:1D-myo-inositol 2-amino-2-deoxy-alpha-D-glucopyranoside ligase
Rhea reaction RHEA:26176

Enzyme classification: EC 6.3.1.13, L-cysteine:1D-myo-inositol 2-amino-2-deoxy-alpha-D-glucopyranoside ligase
Equation: 1D-myo-inositol 2-amino-2-deoxy-alpha-D-glucopyranoside + L-cysteine + ATP = 1D-myo-inositol 2-(L-cysteinylamino)-2-deoxy-alpha-D-glucopyranoside + AMP + diphosphate + H(+)
Left side:
- 1D-myo-inositol 2-amino-2-deoxy-alpha-D-glucopyranoside [1D-myo-inositol 2-ammonio-2-deoxy-α-D-glucopyranoside]: CHEBI:58886; formula C12H24NO10, charge 1; SMILES [NH3+][C@H]1[C@@H](O[C@@H]2[C@H](O)[C@H](O)[C@@H](O)[C@H](O)[C@H]2O)O[C@H](CO)[C@@H](O)[C@@H]1O
- L-cysteine [L-cysteine zwitterion]: CHEBI:35235; formula C3H7NO2S, charge 0; SMILES [NH3+][C@@H](CS)C(=O)[O-]
- ATP [ATP(4−)]: CHEBI:30616; formula C10H12N5O13P3, charge -4; SMILES Nc1ncnc2c1ncn2[C@@H]1O[C@H](COP(=O)([O-])OP(=O)([O-])OP(=O)([O-])[O-])[C@@H](O)[C@H]1O
Right side:
- 1D-myo-inositol 2-(L-cysteinylamino)-2-deoxy-alpha-D-glucopyranoside [1D-myo-inositol 2-(L-cysteiniumylamino)-2-deoxy-α-D-glucopyranoside]: CHEBI:58887; formula C15H29N2O11S, charge 1; SMILES [NH3+][C@@H](CS)C(=O)N[C@H]1[C@@H](O[C@@H]2[C@H](O)[C@H](O)[C@@H](O)[C@H](O)[C@H]2O)O[C@H](CO)[C@@H](O)[C@@H]1O
- AMP [adenosine 5'-monophosphate(2−)]: CHEBI:456215; formula C10H12N5O7P, charge -2; SMILES Nc1ncnc2c1ncn2[C@@H]1O[C@H](COP(=O)([O-])[O-])[C@@H](O)[C@H]1O
- diphosphate [diphosphate(3−)]: CHEBI:33019; formula HO7P2, charge -3; SMILES O=P([O-])([O-])OP(=O)([O-])O
- H(+) [hydron]: CHEBI:15378; formula H, charge 1; SMILES [H+]
Reaction SMILES (left to right): [NH3+][C@H]1[C@@H](O[C@@H]2[C@H](O)[C@H](O)[C@@H](O)[C@H](O)[C@H]2O)O[C@H](CO)[C@@H](O)[C@@H]1O.[NH3+][C@@H](CS)C(=O)[O-].NC1=NC=NC2=C1N=CN2[C@@H]1O[C@H](COP(=O)([O-])OP(=O)([O-])OP(=O)([O-])[O-])[C@@H](O)[C@H]1O>>[NH3+][C@@H](CS)C(=O)N[C@H]1[C@@H](O[C@@H]2[C@H](O)[C@H](O)[C@@H](O)[C@H](O)[C@H]2O)O[C@H](CO)[C@@H](O)[C@@H]1O.NC1=NC=NC2=C1N=CN2[C@@H]1O[C@H](COP(=O)([O-])[O-])[C@@H](O)[C@H]1O.O=P([O-])([O-])OP(=O)([O-])O.[H+]
Status: approved, chemically balanced.
Gene Ontology function: GO:0035446 cysteine-glucosaminylinositol ligase activity
Cross-references: MetaCyc RXN1G-121

Enzymes curated in Swiss-Prot (81 proteins, 79 organisms):
- Mycobacterium tuberculosis (strain ATCC 25618 / H37Rv): mshC, L-cysteine:1D-myo-inositol 2-amino-2-deoxy-alpha-D-glucopyranoside ligase (P9WJM9; experimental; PMID:12033919)
- Mycolicibacterium smegmatis (strain ATCC 700084 / mc(2)155) (Mycobacterium smegmatis): mshC, L-cysteine:1D-myo-inositol 2-amino-2-deoxy-alpha-D-glucopyranoside ligase (A0QZY0; experimental; PMID:12033919)
- Acidothermus cellulolyticus (strain ATCC 43068 / DSM 8971 / 11B): mshC, L-cysteine:1D-myo-inositol 2-amino-2-deoxy-alpha-D-glucopyranoside ligase (A0LU34; by sequence model)
- Actinosynnema mirum (strain ATCC 29888 / DSM 43827 / JCM 3225 / NBRC 14064 / NCIMB 13271 / NRRL B-12336 / IMRU 3971 / 101): mshC, L-cysteine:1D-myo-inositol 2-amino-2-deoxy-alpha-D-glucopyranoside ligase (C6WIA0; by sequence model)
- Arthrobacter sp. (strain FB24): mshC, L-cysteine:1D-myo-inositol 2-amino-2-deoxy-alpha-D-glucopyranoside ligase (A0JWX8; by sequence model)
- Beutenbergia cavernae (strain ATCC BAA-8 / DSM 12333 / CCUG 43141 / JCM 11478 / NBRC 16432 / NCIMB 13614 / HKI 0122): mshC, L-cysteine:1D-myo-inositol 2-amino-2-deoxy-alpha-D-glucopyranoside ligase (C5BVB1; by sequence model)
- Brachybacterium faecium (strain ATCC 43885 / DSM 4810 / JCM 11609 / LMG 19847 / NBRC 14762 / NCIMB 9860 / 6-10): mshC, L-cysteine:1D-myo-inositol 2-amino-2-deoxy-alpha-D-glucopyranoside ligase (C7MCZ4; by sequence model)
- Catenulispora acidiphila (strain DSM 44928 / JCM 14897 / NBRC 102108 / NRRL B-24433 / ID139908): mshC, L-cysteine:1D-myo-inositol 2-amino-2-deoxy-alpha-D-glucopyranoside ligase (C7Q9B2; by sequence model)
- Cellulomonas flavigena (strain ATCC 482 / DSM 20109 / BCRC 11376 / JCM 18109 / NBRC 3775 / NCIMB 8073 / NRS 134): mshC, L-cysteine:1D-myo-inositol 2-amino-2-deoxy-alpha-D-glucopyranoside ligase (D5UFA8; by sequence model)
- Clavibacter michiganensis subsp. michiganensis (strain NCPPB 382): mshC, L-cysteine:1D-myo-inositol 2-amino-2-deoxy-alpha-D-glucopyranoside ligase (A5CRN7; by sequence model)
- Clavibacter sepedonicus (Clavibacter michiganensis subsp. sepedonicus): mshC, L-cysteine:1D-myo-inositol 2-amino-2-deoxy-alpha-D-glucopyranoside ligase (B0RC50; by sequence model)
- Corynebacterium aurimucosum (strain ATCC 700975 / DSM 44827 / CIP 107346 / CN-1) (Corynebacterium nigricans): mshC, L-cysteine:1D-myo-inositol 2-amino-2-deoxy-alpha-D-glucopyranoside ligase (C3PG89; by sequence model)
- Corynebacterium diphtheriae (strain ATCC 700971 / NCTC 13129 / Biotype gravis): mshC, L-cysteine:1D-myo-inositol 2-amino-2-deoxy-alpha-D-glucopyranoside ligase (Q6NH81)
- Corynebacterium efficiens (strain DSM 44549 / YS-314 / AJ 12310 / JCM 11189 / NBRC 100395): mshC, L-cysteine:1D-myo-inositol 2-amino-2-deoxy-alpha-D-glucopyranoside ligase (Q8FTD0)
- Corynebacterium glutamicum (strain ATCC 13032 / DSM 20300 / JCM 1318 / BCRC 11384 / CCUG 27702 / LMG 3730 / NBRC 12168 / NCIMB 10025 / NRRL B-2784 / 534): mshC, L-cysteine:1D-myo-inositol 2-amino-2-deoxy-alpha-D-glucopyranoside ligase (Q8NQC4)
- Corynebacterium glutamicum (strain R): mshC, L-cysteine:1D-myo-inositol 2-amino-2-deoxy-alpha-D-glucopyranoside ligase (A4QEA0; by sequence model)
- Corynebacterium jeikeium (strain K411): mshC2, L-cysteine:1D-myo-inositol 2-amino-2-deoxy-alpha-D-glucopyranoside ligase 2 (Q4JVN7; by sequence model); mshC1, L-cysteine:1D-myo-inositol 2-amino-2-deoxy-alpha-D-glucopyranoside ligase 1 (Q4JXD7; by sequence model)
- Corynebacterium kroppenstedtii (strain DSM 44385 / JCM 11950 / CIP 105744 / CCUG 35717): mshC, L-cysteine:1D-myo-inositol 2-amino-2-deoxy-alpha-D-glucopyranoside ligase (C4LIL9; by sequence model)
- Corynebacterium striatum: mshC, L-cysteine:1D-myo-inositol 2-amino-2-deoxy-alpha-D-glucopyranoside ligase (Q9FB57; by sequence model)
- Corynebacterium urealyticum (strain ATCC 43042 / DSM 7109): mshC2, L-cysteine:1D-myo-inositol 2-amino-2-deoxy-alpha-D-glucopyranoside ligase 2 (B1VDU4; by sequence model); mshC1, L-cysteine:1D-myo-inositol 2-amino-2-deoxy-alpha-D-glucopyranoside ligase 1 (B1VEQ2; by sequence model)
- Frankia alni (strain DSM 45986 / CECT 9034 / ACN14a): mshC, L-cysteine:1D-myo-inositol 2-amino-2-deoxy-alpha-D-glucopyranoside ligase (Q0RLV2; by sequence model)
- Frankia casuarinae (strain DSM 45818 / CECT 9043 / HFP020203 / CcI3): mshC, L-cysteine:1D-myo-inositol 2-amino-2-deoxy-alpha-D-glucopyranoside ligase (Q2J9N8; by sequence model)
- Geodermatophilus obscurus (strain ATCC 25078 / DSM 43160 / JCM 3152 / CCUG 61914 / KCC A-0152 / KCTC 9177 / NBRC 13315 / NRRL B-3577 / G-20): mshC, L-cysteine:1D-myo-inositol 2-amino-2-deoxy-alpha-D-glucopyranoside ligase (D2S6C9; by sequence model)
- Gordonia bronchialis (strain ATCC 25592 / DSM 43247 / BCRC 13721 / JCM 3198 / KCTC 3076 / NBRC 16047 / NCTC 10667) (Rhodococcus bronchialis): mshC, L-cysteine:1D-myo-inositol 2-amino-2-deoxy-alpha-D-glucopyranoside ligase (D0LDR0; by sequence model)
- Jonesia denitrificans (strain ATCC 14870 / DSM 20603 / BCRC 15368 / CIP 55.134 / JCM 11481 / NBRC 15587 / NCTC 10816 / Prevot 55134) (Listeria denitrificans): mshC, L-cysteine:1D-myo-inositol 2-amino-2-deoxy-alpha-D-glucopyranoside ligase (C7R3Z4; by sequence model)
- Kineococcus radiotolerans (strain ATCC BAA-149 / DSM 14245 / SRS30216): mshC, L-cysteine:1D-myo-inositol 2-amino-2-deoxy-alpha-D-glucopyranoside ligase (A6W933; by sequence model)
- Kocuria rhizophila (strain ATCC 9341 / DSM 348 / NBRC 103217 / DC2201): mshC, L-cysteine:1D-myo-inositol 2-amino-2-deoxy-alpha-D-glucopyranoside ligase (B2GIP6; by sequence model)
- Kribbella flavida (strain DSM 17836 / JCM 10339 / NBRC 14399): mshC, L-cysteine:1D-myo-inositol 2-amino-2-deoxy-alpha-D-glucopyranoside ligase (D2PPT3; by sequence model)
- Kytococcus sedentarius (strain ATCC 14392 / DSM 20547 / JCM 11482 / CCUG 33030 / NBRC 15357 / NCTC 11040 / CCM 314 / 541) (Micrococcus sedentarius): mshC, L-cysteine:1D-myo-inositol 2-amino-2-deoxy-alpha-D-glucopyranoside ligase (C7NHQ9; by sequence model)
- Micrococcus luteus (strain ATCC 4698 / DSM 20030 / JCM 1464 / CCM 169 / CCUG 5858 / IAM 1056 / NBRC 3333 / NCIMB 9278 / NCTC 2665 / VKM Ac-2230) (Micrococcus lysodeikticus): mshC, L-cysteine:1D-myo-inositol 2-amino-2-deoxy-alpha-D-glucopyranoside ligase (C5CBT9; by sequence model)
- Mycobacterium avium (strain 104): mshC, L-cysteine:1D-myo-inositol 2-amino-2-deoxy-alpha-D-glucopyranoside ligase (A0QF76; by sequence model)
- Mycobacterium bovis (strain ATCC BAA-935 / AF2122/97): mshC, L-cysteine:1D-myo-inositol 2-amino-2-deoxy-alpha-D-glucopyranoside ligase (P67018)
- Mycobacterium bovis (strain BCG / Pasteur 1173P2): mshC, L-cysteine:1D-myo-inositol 2-amino-2-deoxy-alpha-D-glucopyranoside ligase (A1KKH3; by sequence model)
- Mycobacterium bovis (strain BCG / Tokyo 172 / ATCC 35737 / TMC 1019): mshC, L-cysteine:1D-myo-inositol 2-amino-2-deoxy-alpha-D-glucopyranoside ligase (C1AQ46; by sequence model)
- Mycobacterium leprae (strain Br4923): mshC, L-cysteine:1D-myo-inositol 2-amino-2-deoxy-alpha-D-glucopyranoside ligase (B8ZRD9; by sequence model)
- Mycobacterium leprae (strain TN): mshC, L-cysteine:1D-myo-inositol 2-amino-2-deoxy-alpha-D-glucopyranoside ligase (Q49784)
- Mycobacterium marinum (strain ATCC BAA-535 / M): mshC, L-cysteine:1D-myo-inositol 2-amino-2-deoxy-alpha-D-glucopyranoside ligase (B2HFY1; by sequence model)
- Mycobacterium sp. (strain JLS): mshC, L-cysteine:1D-myo-inositol 2-amino-2-deoxy-alpha-D-glucopyranoside ligase (A3Q1B7; by sequence model)
- Mycobacterium sp. (strain KMS): mshC, L-cysteine:1D-myo-inositol 2-amino-2-deoxy-alpha-D-glucopyranoside ligase (A1UHV1; by sequence model)
- Mycobacterium sp. (strain MCS): mshC, L-cysteine:1D-myo-inositol 2-amino-2-deoxy-alpha-D-glucopyranoside ligase (Q1B774; by sequence model)
- Mycobacterium tuberculosis (strain ATCC 25177 / H37Ra): mshC, L-cysteine:1D-myo-inositol 2-amino-2-deoxy-alpha-D-glucopyranoside ligase (A5U4F6; by sequence model)
- Mycobacterium tuberculosis (strain CDC 1551 / Oshkosh): mshC, L-cysteine:1D-myo-inositol 2-amino-2-deoxy-alpha-D-glucopyranoside ligase (P9WJM8)
- Mycobacterium tuberculosis (strain F11): mshC, L-cysteine:1D-myo-inositol 2-amino-2-deoxy-alpha-D-glucopyranoside ligase (A5WPA3; by sequence model)
- Mycobacterium tuberculosis (strain KZN 1435 / MDR): mshC, L-cysteine:1D-myo-inositol 2-amino-2-deoxy-alpha-D-glucopyranoside ligase (C6DPT0; by sequence model)
- Mycobacterium ulcerans (strain Agy99): mshC, L-cysteine:1D-myo-inositol 2-amino-2-deoxy-alpha-D-glucopyranoside ligase (A0PQV5; by sequence model)
- Mycobacteroides abscessus (strain ATCC 19977 / DSM 44196 / CCUG 20993 / CIP 104536 / JCM 13569 / NCTC 13031 / TMC 1543 / L948) (Mycobacterium abscessus): mshC, L-cysteine:1D-myo-inositol 2-amino-2-deoxy-alpha-D-glucopyranoside ligase (B1MPE6; by sequence model)
- Mycolicibacterium gilvum (strain PYR-GCK) (Mycobacterium gilvum (strain PYR-GCK)): mshC, L-cysteine:1D-myo-inositol 2-amino-2-deoxy-alpha-D-glucopyranoside ligase (A4TB85; by sequence model)
- Mycolicibacterium paratuberculosis (strain ATCC BAA-968 / K-10) (Mycobacterium paratuberculosis): mshC, L-cysteine:1D-myo-inositol 2-amino-2-deoxy-alpha-D-glucopyranoside ligase (Q73YS9)
- Mycolicibacterium vanbaalenii (strain DSM 7251 / JCM 13017 / BCRC 16820 / KCTC 9966 / NRRL B-24157 / PYR-1) (Mycobacterium vanbaalenii): mshC, L-cysteine:1D-myo-inositol 2-amino-2-deoxy-alpha-D-glucopyranoside ligase (A1TAS3; by sequence model)
- Nakamurella multipartita (strain ATCC 700099 / DSM 44233 / CIP 104796 / JCM 9543 / NBRC 105858 / Y-104) (Microsphaera multipartita): mshC, L-cysteine:1D-myo-inositol 2-amino-2-deoxy-alpha-D-glucopyranoside ligase (C8X8S1; by sequence model)
- Nocardia farcinica (strain IFM 10152): mshC, L-cysteine:1D-myo-inositol 2-amino-2-deoxy-alpha-D-glucopyranoside ligase (Q5YVL0)
- Nocardioides sp. (strain ATCC BAA-499 / JS614): mshC, L-cysteine:1D-myo-inositol 2-amino-2-deoxy-alpha-D-glucopyranoside ligase (A1SJZ6; by sequence model)
- Nocardiopsis dassonvillei (strain ATCC 23218 / DSM 43111 / CIP 107115 / JCM 7437 / KCTC 9190 / NBRC 14626 / NCTC 10488 / NRRL B-5397 / IMRU 509) (Actinomadura dassonvillei): mshC, L-cysteine:1D-myo-inositol 2-amino-2-deoxy-alpha-D-glucopyranoside ligase (D7B412; by sequence model)
- Paenarthrobacter aurescens (strain TC1): mshC, L-cysteine:1D-myo-inositol 2-amino-2-deoxy-alpha-D-glucopyranoside ligase (A1R6P9; by sequence model)
- Parafrankia sp. (strain EAN1pec): mshC, L-cysteine:1D-myo-inositol 2-amino-2-deoxy-alpha-D-glucopyranoside ligase (A8LH67; by sequence model)
- Pseudarthrobacter chlorophenolicus (strain ATCC 700700 / DSM 12829 / CIP 107037 / JCM 12360 / KCTC 9906 / NCIMB 13794 / A6) (Arthrobacter chlorophenolicus): mshC, L-cysteine:1D-myo-inositol 2-amino-2-deoxy-alpha-D-glucopyranoside ligase (B8H8K8; by sequence model)
- Renibacterium salmoninarum (strain ATCC 33209 / DSM 20767 / JCM 11484 / NBRC 15589 / NCIMB 2235): mshC, L-cysteine:1D-myo-inositol 2-amino-2-deoxy-alpha-D-glucopyranoside ligase (A9WSI9; by sequence model)
- Rhodococcus erythropolis (strain PR4 / NBRC 100887): mshC, L-cysteine:1D-myo-inositol 2-amino-2-deoxy-alpha-D-glucopyranoside ligase (C0ZZW9; by sequence model)
- Rhodococcus jostii (strain RHA1): mshC, L-cysteine:1D-myo-inositol 2-amino-2-deoxy-alpha-D-glucopyranoside ligase (Q0SIC6; by sequence model)
- Rhodococcus opacus (strain B4): mshC, L-cysteine:1D-myo-inositol 2-amino-2-deoxy-alpha-D-glucopyranoside ligase (C1ASS8; by sequence model)
- Rothia mucilaginosa (strain DY-18) (Stomatococcus mucilaginosus): mshC, L-cysteine:1D-myo-inositol 2-amino-2-deoxy-alpha-D-glucopyranoside ligase (D2NT85; by sequence model)
- Saccharomonospora viridis (strain ATCC 15386 / DSM 43017 / JCM 3036 / CCUG 5913 / NBRC 12207 / NCIMB 9602 / P101) (Thermoactinomyces viridis): mshC, L-cysteine:1D-myo-inositol 2-amino-2-deoxy-alpha-D-glucopyranoside ligase (C7MWX8; by sequence model)
- Saccharopolyspora erythraea (strain ATCC 11635 / DSM 40517 / JCM 4748 / NBRC 13426 / NCIMB 8594 / NRRL 2338): mshC, L-cysteine:1D-myo-inositol 2-amino-2-deoxy-alpha-D-glucopyranoside ligase (A4FBV6; by sequence model)
- Salinispora arenicola (strain CNS-205): mshC, L-cysteine:1D-myo-inositol 2-amino-2-deoxy-alpha-D-glucopyranoside ligase (A8M264; by sequence model)
- Salinispora tropica (strain ATCC BAA-916 / DSM 44818 / JCM 13857 / NBRC 105044 / CNB-440): mshC, L-cysteine:1D-myo-inositol 2-amino-2-deoxy-alpha-D-glucopyranoside ligase (A4X6W9; by sequence model)
- Sanguibacter keddieii (strain ATCC 51767 / DSM 10542 / NCFB 3025 / ST-74): mshC, L-cysteine:1D-myo-inositol 2-amino-2-deoxy-alpha-D-glucopyranoside ligase (D1BHU9; by sequence model)
- Segniliparus rotundus (strain ATCC BAA-972 / CDC 1076 / CIP 108378 / DSM 44985 / JCM 13578): mshC, L-cysteine:1D-myo-inositol 2-amino-2-deoxy-alpha-D-glucopyranoside ligase (D6ZFG9; by sequence model)
- Stackebrandtia nassauensis (strain DSM 44728 / CIP 108903 / NRRL B-16338 / NBRC 102104 / LLR-40K-21): mshC, L-cysteine:1D-myo-inositol 2-amino-2-deoxy-alpha-D-glucopyranoside ligase (D3Q598; by sequence model)
- Streptomyces avermitilis (strain ATCC 31267 / DSM 46492 / JCM 5070 / NBRC 14893 / NCIMB 12804 / NRRL 8165 / MA-4680): mshC, L-cysteine:1D-myo-inositol 2-amino-2-deoxy-alpha-D-glucopyranoside ligase (Q828M2)
- Streptomyces bingchenggensis (strain BCW-1): mshC, L-cysteine:1D-myo-inositol 2-amino-2-deoxy-alpha-D-glucopyranoside ligase (D7BSS4; by sequence model)
- Streptomyces coelicolor (strain ATCC BAA-471 / A3(2) / M145): mshC, L-cysteine:1D-myo-inositol 2-amino-2-deoxy-alpha-D-glucopyranoside ligase (Q9ADA4)
- Streptomyces griseus subsp. griseus (strain JCM 4626 / CBS 651.72 / NBRC 13350 / KCC S-0626 / ISP 5235): mshC, L-cysteine:1D-myo-inositol 2-amino-2-deoxy-alpha-D-glucopyranoside ligase (B1W2Y7; by sequence model)
- Streptomyces scabiei (strain 87.22): mshC, L-cysteine:1D-myo-inositol 2-amino-2-deoxy-alpha-D-glucopyranoside ligase (C9Z2Z3; by sequence model)
- Streptosporangium roseum (strain ATCC 12428 / DSM 43021 / JCM 3005 / KCTC 9067 / NCIMB 10171 / NRRL 2505 / NI 9100): mshC, L-cysteine:1D-myo-inositol 2-amino-2-deoxy-alpha-D-glucopyranoside ligase (D2AU10; by sequence model)
- Thermobifida fusca (strain YX): mshC, L-cysteine:1D-myo-inositol 2-amino-2-deoxy-alpha-D-glucopyranoside ligase (Q47NV4; by sequence model)
- Thermobispora bispora (strain ATCC 19993 / DSM 43833 / CBS 139.67 / JCM 10125 / KCTC 9307 / NBRC 14880 / R51): mshC, L-cysteine:1D-myo-inositol 2-amino-2-deoxy-alpha-D-glucopyranoside ligase (D6Y1N8; by sequence model)
- Thermomonospora curvata (strain ATCC 19995 / DSM 43183 / JCM 3096 / KCTC 9072 / NBRC 15933 / NCIMB 10081 / Henssen B9): mshC, L-cysteine:1D-myo-inositol 2-amino-2-deoxy-alpha-D-glucopyranoside ligase (D1A2Q5; by sequence model)
- Tsukamurella paurometabola (strain ATCC 8368 / DSM 20162 / CCUG 35730 / CIP 100753 / JCM 10117 / KCTC 9821 / NBRC 16120 / NCIMB 702349 / NCTC 13040) (Corynebacterium paurometabolum): mshC, L-cysteine:1D-myo-inositol 2-amino-2-deoxy-alpha-D-glucopyranoside ligase (D5UPJ5; by sequence model)
- Xylanimonas cellulosilytica (strain DSM 15894 / JCM 12276 / CECT 5975 / KCTC 9989 / LMG 20990 / NBRC 107835 / XIL07): mshC, L-cysteine:1D-myo-inositol 2-amino-2-deoxy-alpha-D-glucopyranoside ligase (D1BS17; by sequence model)

Literature: PMID:12033919, PMID:17848100, PMID:19053270
